Pathway figure: Activation of type I interferon production via endosomal Toll-like receptors and RNA sensor signaling pathway in Sjögren’s syndrome
Paper: Role of the Innate Immunity Signaling Pathway in the Pathogenesis of Sjögren’s Syndrome. Toshimasa Shimizu, et al. Int J Mol Sci. 2021 Mar;22(6):3090. PMC8002742, F2
Automatic matches of the figure's words to Homo sapiens gene names (unchecked): TLR3, TLR7, TLR9, MAVS, IRAK1, MYD88, TRAF3, UNC93B1, TRAF6, TBK1, IRF7, IRF3
Automatic matches of the figure's words to Mus musculus gene names (unchecked): Tlr3, Tlr7, Tlr9, Mavs, Irak1, Myd88, Traf3, Unc93b1, Traf6, Tbk1, Irf7, Irf3

Caption: Activation of type I interferon production via endosomal Toll-like receptors and RNA sensor signaling pathway in Sjögren’s syndrome. Endosomal Toll-like receptors (TLRs), RNA sensor retinoic acid-inducible gene I (RIG-I) and melanoma differentiation-associated gene-5 (MDA5) expressed in salivary gland epithelial and infiltrating cells such as plasmacytoid dendritic and B cells in Sjögren’s syndrome induce mainly the production of type I interferon (IFN) via downstream molecules. The balance between TLR7 and TLR9 responses is controlled by Unc93B1, a protein responsible for trafficking TLR7 and TLR9 from the endoplasmic reticulum to the endosome, where TLR7 and TLR9 recognize nucleic acids. Disruption of this control may activate TLR7 signaling and lead to the overproduction of inflammatory cytokines and type I IFN. TLR7 ligand stimulation also enhances the expression of RIG-I and MDA5, synergistically producing a type I IFN signature. The overproduction of type I IFN specifically induces polyclonal B-cell expansion and B-cell differentiation into autoantibody-producing plasma cells. In addition, type I IFN-induced signaling can induce B-cell activating factor (BAFF) production and promote the activation and survival of B cells. The salivary gland epithelial cells in Sjögren’s syndrome are one of the source cells that produce BAFF after the stimulation of type I IFN. Abbreviations: BAFF: B cell-activating factor; IRAK1: interleukin-1 receptor-associated kinase 1; IRF: interferon regulatory factor; MAVS: mitochondrial antiviral signaling protein; MDA5: melanoma differentiation-associated gene-5; MyD88: myeloid differentiation primary response 88; RIG-I: RNA sensors retinoic acid-inducible gene I; TBK: TANK-binding kinase; TLR: Toll-like receptor; TRAF: tumor necrosis factor receptor-associated factor; TRAM: TRIF-related adaptor molecule; TRIF: TIRAP inducing interferon β.
